Pathway: glutathione biosynthesis
Organism: Onchocerca volvulus

Class: Sulfur metabolism

Sub-pathway: glutathione from L-cysteine and L-glutamate
Step 1 of 2: Glutamate--cysteine ligase, gene gcs-1, UniProt Q9NFN6, EC 6.3.2.2
  L-cysteine + L-glutamate + ATP = gamma-L-glutamyl-L-cysteine + ADP + phosphate + H(+) [RHEA:13285]
